Regulon: Crp regulon
Species: Synechococcus sp. PCC 7002
Database: RegPrecise 3
Effector: Cyclic 3',5'-AMP
Regulator family: CRP
Regulator locus tag: SYNPCC7002_A1789
Regulog: Crp - Cyanobacteria
Regulator type: Transcription factor
Regulation mode: repressor (activator)
Size: 6 genes in 5 operons
Method: comparative genomics reconstruction; positions are relative to the first gene's start codon

Regulated operons:
Operon murF
  Site: GGTGACAAATATCACT at -92 (score 4.1)
  murF (SYNPCC7002_A2693): UDP-N-acetylmuramoyl-tripeptide--D-alanyl-D-alanine ligase (EC 6.3.2.10)
Operon SYNPCC7002_A1600
  Site: CGTGATCAGAGTCACG at -141 (score 4.5)
  SYNPCC7002_A1600: Conserved hypothetical protein
Operon gap2
  Site: TATGATTGGGGTCATC at -65 (score 3.7)
  gap2 (SYNPCC7002_A0106): Glyceraldehyde-3-phosphate dehydrogenase (EC 1.2.1.59)
Operon cupA-cupS
  Site: CGTGATTTTGCTCAAC at -300 (score 4)
  cupA (SYNPCC7002_A0174): Carbon dioxide hydration protein
  cupS (SYNPCC7002_A0175): Carbon dioxide uptake protein
Operon sigF
  Site: TTTGATAAAAATCAAT at -223 (score 4.3)
  sigF (SYNPCC7002_A1924): RNA polymerase sigma-37
